Signed pathway graph from BioCarta. Organism: Homo sapiens.

E2F-1/ubiquitin promotes (+) degradation (process); protein ubiquitination (process)
CYCLIN A/CDK2 activates or gives rise to (+) E2F1
E2F1 is released or formed from RB/E2F-1
E2F1 promotes (+) protein ubiquitination (process)
RB1 is released or formed from Cyclin E/CDK2, RB/E2F-1
SKP2/SKP1/CUL1/CDC34 promotes (+) protein ubiquitination (process)
E2F-1/DP-1 is a complex of TFDP1, E2F1

Genes (8): CDC34, CDK2, CUL1, E2F1, RB1, SKP1, SKP2, TFDP1

Pathway: e2f1 destruction pathway